Conversion of S-methyl cysteine to cysteine

Organism: Bacillus subtilis 168
Source: SubtiWiki functional category

Genes and their functions:
- ascR (BSU_29400): regulation of sulphur metabolism
   product: alkyl-sulphur catabolism regulator, transcriptional activator (LysR family)
- cmoI (BSU_29320): utilization of S-methyl-cysteine
   product: glutaredoxin
   reaction: oxidation of S-methyl-cysteine [PMID 23944997]; reduction of N-acetyl-l-cysteine sulfenic acid to N-acetyl-l-cysteine [PMID 35584544]
- cmoJ (BSU_29310): utilization of S-methyl-cysteine
   product: flavin-dependent monooxygenase
   reaction: oxidation of S-methyl-cysteine [PMID 23944997]; conversion of N-acetyl-S-benzyl-l-cysteine sulfoxide to benzaldehyde and N-acetyl-l-cysteine sulfenic acid [PMID 35584544]
   cofactors: FMN [PMID 35584544]
- cmoO (BSU_29330): utilization of S-methyl-cysteine
   product: monooxygenase
   cofactors: FMN [PMID 35584544]
- defB (BSU_14560): utilization of S-methyl-cysteine
   product: N-formylcysteine deformylase
   EC: 3.5.1.88
   reaction: N-acetylcysteine - cysteine + acetate [PMID 23944997]; H2O + N-terminal N-formyl-L-methionyl-[peptide] => formate + N-terminal L-methionyl-[peptide] (according to UniProt)
- ribR (BSU_29300): utilization of S-methyl-cysteine, regulation of rib operon expression
   product: riboflavin kinase with preference for dihydroriboflavin
   reaction: synthesis of FMNH2 [PMID 26494285]; binds the FMN riboswitch [PMID 26494285]; prevents transcription termination of the ribD-ribE-ribA-ribH-ribT operon even in the presence of FMN or FMNH2 [PMID 26494285]; prevents sequestration of the ribosome binding site of the ribU mRNA even in the presence of FMN or FMNH2 [PMID 26494285]; ATP + riboflavin => ADP + FMN + H+ (according to UniProt)
- snaA (BSU_29390): utilization of S-methyl-cysteine
   product: sulphur N-acetylase
   reaction: N-acetylation of the amino group of S-methyl cysteine [Pubmed| 23944997]
- sndA (BSU_29290): utilization of S-methyl-cysteine
   product: N-acetylcysteine deacetylase
   reaction: N-acetylcysteine + oxaloacetate => cysteine + acetate [PMID 41260340, 35584544]
   cofactors: Co2+ [PMID 41260340], Mn2+ [PMID 41260340]
   kinetics: KM for N-acetylcysteine: 855.0 ± 339.2 µM [PMID 41260340]; VMax: 43.0 ± 6.7 µmol min-1 mg-1 [PMID 41260340]

Parent categories: Metabolism > Additional metabolic pathways > Sulfur metabolism
